Caption: The mTORC1 signaling pathway is involved in the autophagy-lysosomal pathway via MiT/TFE transcriptional factors. Under normal nutrition conditions, the MiT/TFE members were phosphorylated by mTORC1, which were sequestered in the cytoplasm by 14–3-3 proteins. Upon starvation, mTORC1 was inactivated, leading to the dephosphorylation of MiT/TFE transcription factors, which resulted in the dissociation of the binding with 14–3-3 proteins that subsequently freely translocate to the nucleus where their transcriptional activation occurs in the autophagy-lysosome pathway []
Paper: Emerging roles and regulation of MiT/TFE transcriptional factors. Min Yang, et al. Cell Commun Signal. 2018;16:31. PMC6003119, F2
Pathway figure: The mTORC1 signaling pathway is involved in the autophagy-lysosomal pathway via MiT/TFE transcriptional factors
